Type: protein
Organism: Homo sapiens

Targets:
[this protein] up-regulates the activity of MYC by binding. PMID 20383333
[this protein] increases the expression of AURKA by transcriptional regulation (indirect). PMID 20383333
[this protein] increases the expression of CENPE by transcriptional regulation (indirect). PMID 20383333
[this protein] increases the expression of NUF2 by transcriptional regulation (indirect). PMID 20383333
[this protein] increases the expression of TTK by transcriptional regulation (indirect). PMID 20383333

Regulator: CDR2
Identifier: Q01850
Protein name: Cerebellar degeneration-related protein 2